cytokinins degradation

Organism: Arabidopsis thaliana
Source: AraCyc PMN 17

Steps:
1. trans-zeatin riboside + H2O + FAD + H+ => adenosine + (2E)-4-hydroxy-3-methylbut-2-enal + FADH2 (EC 1.5.99; RXN-4681)
   enzyme: cytokinin oxidase, encoded by CKX6 (AT3G63440), AT1G75450, CKX1 (AT2G41510)
2. cis-zeatin + H2O + FAD + H+ => 3-methyl-4-cis-hydroxy-2-butenal + adenine + FADH2 (EC 1.5.99; RXN-4662)
   enzyme: cytokinin oxidase, encoded by CKX6 (AT3G63440), AT1G75450, CKX1 (AT2G41510)
3. trans-zeatin + H2O + FAD + H+ => adenine + (2E)-4-hydroxy-3-methylbut-2-enal + FADH2 (EC 1.5.99; RXN-4661)
   enzyme: cytokinin oxidase, encoded by CKX6 (AT3G63440), AT1G75450
4. isopentenyl adenosine + H2O + FAD + H+ => adenosine + 3-methylbut-2-enal + FADH2 (EC 1.5.99; RXN-4641)
   enzyme: cytokinin oxidase, encoded by CKX6 (AT3G63440), AT1G75450, CKX1 (AT2G41510)
5. N6-dimethylallyladenine + FAD + H2O + H+ => 3-methylbut-2-enal + adenine + FADH2 (EC 1.5.99; RXN-4621)
   enzyme: cytokinin oxidase, encoded by CKX6 (AT3G63440), AT1G75450, CKX1 (AT2G41510)

Genes (6): CKX6, CKX5, CKX1, CKX2, CKX3, CKX4

Identifier: PWY-2841
Pathway class: Cytokinin Degradation; Metabolic Clusters
References: PMID 11154345, 12721786

Summary:
Supporting evidence for this pathway in Arabidopsis thaliana col: This pathway is on the list of Accept-If-Predicted Pathways (AIPP) generated for the COMET project, which includes pathways that are present widely throughout the plant kingdom. The AIPP list contains pathways that are automatically accepted if they are predicted for any plant species database. However, AIPP pathways are not automatically imported into databases if they are not predicted by the Pathologic program. Summary from MetaCyc: Cytokinins, which are N6-substituted purine derivatives, are a class of plant hormones that plays important physiological roles in plants, from promotion of cell division, to release of lateral buds from apical dominance or delay of senescence. Cytokinin homeostasis is regulated by the rate of biosynthesis, import, conjugation (mainly in the form of glycosides) and degradation. Cytokinins are irreversibly degraded by cytokinin oxidases which catalyse cleavage of the N6-isopentenyl-side chain resulting in formation of adenine-type compounds. Cytokinins isopentenyladenine, zeatins and their ribosides are cleaved in a single enzymatic step by oxidative side chain cleavage. This activity has been recorded in many plants and is thought to plant a key role in controlling cytokinin levels in plants.
